Mothers against decapentaplegic homolog 3 (gene SMAD3, UniProt P84022, HMDBP14473); also called MAD homolog 3, Mad3, Mothers against DPP homolog 3, hMAD-3, JV15-2, SMAD family member 3, SMAD 3, Smad3, hSMAD3

Organism: Homo sapiens
Specific function: Receptor-regulated SMAD (R-SMAD) that is an intracellular signal transducer and transcriptional modulator activated by TGF-beta (transforming growth factor) and activin type 1 receptor kinases. Binds the TRE element in the promoter region of many genes that are regulated by TGF-beta and, on formation of the SMAD3/SMAD4 complex, activates transcription. Also can form a SMAD3/SMAD4/JUN/FOS complex at the AP-1/SMAD site to regulate TGF-beta-mediated transcription. Has an inhibitory effect on wound healing probably by modulating both growth and migration of primary keratinocytes and by altering the TGF-mediated chemotaxis of monocytes. This effect on wound healing appears to be hormone-sensitive. Regulator of chondrogenesis and osteogenesis and inhibits early healing of bone fractures. Positively regulates PDPK1 kinase activity by stimulating its dissociation from the 14-3-3 protein YWHAQ which acts as a negative regulator.
Domains: MH1 (PF03165), MH2 (PF03166)

Associated metabolites
TGF-beta

Pathways
Adherens junction (map04520); AGE-RAGE signaling pathway in diabetic complications (map04933); Apelin signaling pathway (map04371); Cell cycle (map04110); Cellular senescence (map04218); Chronic myeloid leukemia (map05220); Colorectal cancer (map05210); Diabetic cardiomyopathy (map05415); Endocytosis (map04144); FoxO signaling pathway (map04068); Gastric cancer (map05226); Hepatitis B (map05161); Hepatocellular carcinoma (map05225); Hippo signaling pathway (map04390); Human T-cell leukemia virus 1 infection (map05166); Inflammatory bowel disease (map05321); Pancreatic cancer (map05212); Signaling pathways regulating pluripotency of stem cells (map04550); TGF-beta signaling pathway (map04350); Th17 cell differentiation (map04659); Wnt signaling pathway (map04310)

Gene Ontology
Biological process: negative regulation of inflammatory response; liver development; viral reproduction; cell differentiation; activation of cysteine-type endopeptidase activity involved in apoptotic process; osteoblast development; response to hypoxia; T cell activation; positive regulation of nitric oxide biosynthetic process; positive regulation of gene expression; developmental growth; in utero embryonic development; positive regulation of transcription, DNA-dependent; negative regulation of transcription from RNA polymerase II promoter; negative regulation of cell growth; cellular response to transforming growth factor beta stimulus; ureteric bud development; negative regulation of apoptotic process; reduction of cytosolic calcium ion concentration; regulation of binding; immune response; cell cycle arrest; anatomical structure morphogenesis; regulation of transcription from RNA polymerase II promoter; positive regulation of transcription from RNA polymerase II promoter; negative regulation of transforming growth factor beta receptor signaling pathway; adrenal gland development; positive regulation of sequence-specific DNA binding transcription factor activity; thyroid gland development; transforming growth factor beta receptor signaling pathway; positive regulation of cell migration; negative regulation of fat cell differentiation; somitogenesis; endoderm development; mesoderm formation; wound healing; protein stabilization; cellular response to cytokine stimulus; positive regulation of protein import into nucleus; positive regulation of bone mineralization; positive regulation of chondrocyte differentiation; negative regulation of osteoblast differentiation; negative regulation of protein catabolic process; positive regulation of alkaline phosphatase activity; positive regulation of stress fiber assembly; positive regulation of focal adhesion assembly; negative regulation of mitotic cell cycle; heart looping; embryonic cranial skeleton morphogenesis; pericardium development; positive regulation of canonical Wnt receptor signaling pathway; BMP signaling pathway; lens fiber cell differentiation; signal transduction involved in regulation of gene expression; positive regulation of interleukin-1 beta production; positive regulation of pri-miRNA transcription by RNA polymerase II; cell-cell junction organization; protein deubiquitination; positive regulation of epithelial to mesenchymal transition; SMAD protein signal transduction; positive regulation of positive chemotaxis; regulation of immune response; regulation of transforming growth factor beta receptor signaling pathway; regulation of transforming growth factor beta2 production; SMAD protein complex assembly; nodal signaling pathway; extrinsic apoptotic signaling pathway; activation of cysteine-type endopeptidase activity involved in apoptotic signaling pathway; activin receptor signaling pathway; embryonic foregut morphogenesis; embryonic pattern specification; immune system development; negative regulation of cardiac muscle hypertrophy in response to stress; negative regulation of lung blood pressure; negative regulation of osteoblast proliferation; negative regulation of wound healing; paraxial mesoderm morphogenesis; positive regulation of extracellular matrix assembly; positive regulation of transforming growth factor beta3 production; primary miRNA processing; regulation of epithelial cell proliferation; regulation of striated muscle tissue development; transdifferentiation
Cellular component: cytosol; cytoplasm; plasma membrane; nucleus; nucleoplasm; chromatin; transcription factor complex; nuclear inner membrane; receptor complex; heteromeric SMAD protein complex; SMAD protein complex
Molecular function: zinc ion binding; protein homodimerization activity; identical protein binding; collagen binding; protein kinase binding; beta-catenin binding; core promoter proximal region sequence-specific DNA binding; RNA polymerase II activating transcription factor binding; sequence-specific DNA binding; sequence-specific DNA binding transcription factor activity; RNA polymerase II core promoter proximal region sequence-specific DNA binding; transcription factor binding; chromatin DNA binding; ubiquitin binding; DNA-binding transcription factor activity, RNA polymerase II-specific; DNA-binding transcription activator activity, RNA polymerase II-specific; ubiquitin protein ligase binding; transcription regulatory region sequence-specific DNA binding; co-SMAD binding; R-SMAD binding; phosphatase binding; I-SMAD binding; transcription coactivator binding; bHLH transcription factor binding; DEAD/H-box RNA helicase binding; glucocorticoid receptor binding; mineralocorticoid receptor binding; transforming growth factor beta receptor binding

References
PMID 14702039, PMID 15489334, PMID 18669648, PMID 19413330, PMID 16959974, PMID 16572171, PMID 17099224, PMID 8673135, PMID 8774881, PMID 15601644, PMID 15647271, PMID 16200078, PMID 16751102, PMID 17292623, PMID 18568018, PMID 19049980, PMID 9464505, PMID 11427533, PMID 9741623, PMID 11224571, PMID 15897867, PMID 16449645, PMID 14525983, PMID 22814378, PMID 23186163, PMID 21269460, PMID 12370310, PMID 21145499, PMID 9670020, PMID 15799969, PMID 16777850, PMID 24324267, PMID 15350224, PMID 9311995, PMID 9865696, PMID 9843571, PMID 9732876, PMID 9892009, PMID 10995748, PMID 11387212, PMID 11278756, PMID 11274402, PMID 15241418, PMID 15588252, PMID 16156666, PMID 15561701, PMID 16751101, PMID 16862174, PMID 18055455, PMID 18794808, PMID 19289081, PMID 20129061, PMID 20935647, PMID 21947082, PMID 24613385, PMID 24627487, PMID 25105025, PMID 25133494, PMID 12154125, PMID 12686552, PMID 21778426, PMID 21217753